Text mining of the figure suggests these Homo sapiens genes: NBEA, DUSP3, SERPINA3, RAP1GAP, IFNGR1, CYP4F3, LPIN1, SAA1, OSMR, CITED2, HNF4A, CTNNB1, GPX2, SCD, COPB1, TXNIP, S100A9, XRCC4, PINK1, CETN3, CLDN1

Paper: PMC3058926
Pathway figure: Proof of Concept: A review on how network and systems biology approaches aid in the discovery of potent anticancer drug combinations
